Mechanism schematic of cryoablation activating the cGAS–STING signaling pathway in macrophages
Cryoablation Activates the cGAS–STING‐CXCL10 Axis in Macrophages to Enhance Anti‐Tumor Immunity in NSCLC. Xinxin Zhi, et al. Adv Sci (Weinh). 2026 May;13(29). PMC13205896, F8

Mechanism schematic of cryoablation activating the cGAS–STING signaling pathway in macrophages. In patients with oligo‐residual disease undergoing cryoablation and thermal ablation after immunotherapy, in mouse models comparing CA + anti‐PD‐1 with MWA + anti‐PD‐1 or with anti‐PD‐1 alone, scRNA‐seq consistently showed that cryoablation enhances macrophage activation and anti‐tumor efficacy. Mechanistically, cryoablation‐induced tumor cell lysis releases dsDNA that is engulfed by macrophages, triggering cGAS–STING signaling and secretion of CXCL10. This chemokine recruits CXCR3+ CD8+ and CXCR3+ CD4+ T cells from draining lymph nodes into the tumor microenvironment to mount anti‐tumor immunity. CA, cryoablation; MWA, microwave ablation

Candidate Homo sapiens genes, from OCR of the figure and alias matching: CTRL, CXCR3, CD4, CXCL10, CGAS
Candidate Mus musculus genes, from OCR of the figure and alias matching: Ctrl, Cxcr3, Cd4, Cxcl10, Cgas
